Pathway figure: Phosphoinositide 3-kinase/Akt/mammalian target of rapamycin signaling pathway in cell proliferation in solid cancer
Paper: Signaling pathway/molecular targets and new targeted agents under development in hepatocellular carcinoma. Masatoshi Kudo. World J Gastroenterol. 2012 Nov 14;18(42):6005-6017. PMC3496878, Figure 4
Automatic matches of the figure's words to Homo sapiens gene names (unchecked): PTEN, TSC1, TSC2, MTOR, EIF4EBP1, EIF4E

Caption: Phosphoinositide 3-kinase/Akt/mammalian target of rapamycin signaling pathway in cell proliferation in solid cancer. PI3K: Phosphoinositide 3-kinase; mTOR: Mammalian target of rapamycin; PTEN: Phosphatase and tensin homolog; TSC: Tuberous sclerosis; FKBP12: FK506-binding protein 12.
